# Pirfenidone Predicted Metabolism Pathway (SMP0174552, PW176227)

Organism: Homo sapiens
Category: Metabolic

## Summary
Metabolites of Pirfenidone are predicted with biotransformer.

## Proteins
Cytochrome P450 3A4 (CYP3A4, P08684)

## Compounds and other labels in the diagram
Liver

## References
PMID 35536252, PMID 11181494, PMID 3460094, PMID 3267210